MNXR100043: Glycosylasparaginase, lysosomal

Reaction: Protein asparagine (MNXM145923) + N2m2nmasn (w/o peptide linkage) (MNXM8930) = N-Acetyl-beta-D-glucosaminyl-1,2-alpha-D-mannosyl-1,3-(N-acetyl-beta-D-glucosaminyl-1,2-alpha-D-mannosyl-1,6)-(N-acetyl-beta-D-glucosaminyl-1,4)-beta-D-mannosyl-1,4-N-acetyl-beta-D-glucosaminyl-R (MNXM6345) + H2O (WATER)
Not balanced or not checked.
Compounds:
- Protein asparagine (MNXM145923; keggC:C03021), C5H7N3O3*2, charge 0, SMILES [*]NC(=O)[C@H](CC(N)=O)NC([*])=O
- N2m2nmasn (w/o peptide linkage) (MNXM8930; biggM:n2m2nm)
- N-Acetyl-beta-D-glucosaminyl-1,2-alpha-D-mannosyl-1,3-(N-acetyl-beta-D-glucosaminyl-1,2-alpha-D-mannosyl-1,6)-(N-acetyl-beta-D-glucosaminyl-1,4)-beta-D-mannosyl-1,4-N-acetyl-beta-D-glucosaminyl-R (MNXM6345; biggM:n2m2nmasn)
- H2O (WATER; mnx:WATER), H2O, charge 0, SMILES [H]O[H]

The same reaction in each source database:
- BiGG GASNASE2ly (Glycosylasparaginase, lysosomal): Asn  X  Ser FSLASH Thr l + N2m2nmasn (w/o peptide linkage) = H2O H2O + N-Acetyl-beta-D-glucosaminyl-1,2-alpha-D-mannosyl-1,3-(N-acetyl-beta-D-glucosaminyl-1,2-alpha-D-mannosyl-1,6)-(N-acetyl-beta-D-glucosaminyl-1,4)-beta-D-mannosyl-1,4-N-acetyl-beta-D-glucosaminyl-R
